Automatic matches of the figure's words to Homo sapiens gene names (unchecked): GSK3B, TSC2, TSC1, RHEB, EIF4E

Caption: Schema of upstream and downstream signaling pathways of mTORC1. mTORC1 has several upstream pathways. Note that Rheb is a direct upstream component and 4E-BP1 and S6 are downstream components of the mTORC1 signaling pathway. GTP-bound Rheb activates mTORC1 and contributes to the phosphorylation of 4E-BP1 and S6
Paper: mTORC1 signaling in primary central nervous system lymphoma. Naoki Nitta, et al. Surg Neurol Int. 2016;7(Suppl 17):S475-S480. PMC4960920, Figure 1
Pathway figure: Schema of upstream and downstream signaling pathways of mTORC1
